Curated chemical-gene interactions, Comparative Toxicogenomics Database
Organism: Sus scrofa

The compound binds to protein:
- HTR2C (PMID 11927170)

Interactions in context:
- 8-fluoro-12-(4-methylpiperazin-1-yl)-6H-(1)benzothieno(2,3-b)(1,5)benzodiazepine inhibits the reaction [the compound binds to HTR2C protein] (PMID 11927170)

Compound: mesulergine (MeSH C031649)
